Operon: ychO
Organism: Escherichia coli K-12 MG1655
Source: RegulonDB 14.5
Location: 1273784-1275178, forward strand
Promoter sequences: the transcription start is the capital letter

Genes in order:
1. ychO (b1220): putative invasin YchO

Transcription units:
- ychO, from promoter ychOp (sigma70), start -24 from ychO, sequence cgcgagaaaatacgacaaaagttgccagtaatcgttattctttaaggctatggtttttcaTtattaccggaagttaccgac; repressed by FNR. Weak evidence.
